Complex: CSL-NOTCH1-MAML transcriptional activation complex
Organism: Homo sapiens
Complex Portal accession: CPX-937
Also called: Notch Transcription Complex; CSL-ICN-MAML complex
Assembly: Heterohexamer

Transcriptional activation complex. Assembles in the nucleus following engagement of a Notch receptor ligand which results in the release of the intracellular portion of Notch (ICN, NICD or Notch-Intra) from the membrane allowing this to translocate to the nucleus. The complex binds to the promoter of genes containing a conserved pair of CSL binding sites in a psuedo-symmetrical head-to-head orientation that are separated by 15-19 base pairs - a Su(H)-paired site or sequence paired site (SPS).

Properties: Assembles as a dimer of heterotrimers bound to each other via the ANK domain of NOTCH1 with the two CSL protein subunits anchoring the protein assembly to the DNA at the two SPS sites in a head-to-head orientation

Gene Ontology: CSL-Notch-Mastermind transcription factor complex (GO:1990433); DNA-binding transcription activator activity, RNA polymerase II-specific (GO:0001228); positive regulation of transcription, DNA-templated (GO:0045893); Notch signaling pathway (GO:0007219); sequence-specific DNA binding (GO:0043565); nucleus (GO:0005634)

Components:
1. NOTCH1 (Neurogenic locus notch homolog protein 1, UniProt P46531), 2 copies
2. RBPJ (Recombining binding protein suppressor of hairless, UniProt Q06330), 2 copies
3. MAML1 (Mastermind-like protein 1, UniProt Q92585), 2 copies

Disease: Mutations in human Notch1 that lead to increased Notch signaling activity are found in more than half of T cell acute lymphoblastic leukemia/lymphomas.
PDB structures: 3nbn, 2f8x, 3v79
hu.MAP: huMAP3_05007.1
Evidence: physical interaction evidence used in manual assertion (ECO:0000353); intact:EBI-15814834
References: PMID 19907488, PMID 20972443